MNXR97641: DTDP transport via dGTP antiport

Reaction: dTDP (MNXM152) [side 1] + dGDP (MNXM436) [side 2] = dTDP (MNXM152) [side 2] + dGDP (MNXM436) [side 1]
Mass and charge balanced. Transport between compartments.
Compounds:
- dTDP (MNXM152; chebi:58369), C10H13N2O11P2, charge -3, SMILES CC1=CN([C@H]2C[C@H](O)[C@@H](COP(=O)([O-])OP(=O)([O-])[O-])O2)C(=O)NC1=O
- dGDP (MNXM436; chebi:58595), C10H12N5O10P2, charge -3, SMILES NC1=NC2=C(N=CN2[C@H]2C[C@H](O)[C@@H](COP(=O)([O-])OP(=O)([O-])[O-])O2)C(=O)N1

The same reaction in each source database:
- BiGG DNDPt23m (DTDP transport via dGTP antiport): DGDP C10H12N5O10P2 [cytosol] + DTDP C10H13N2O11P2 [mitochondrion] = DTDP C10H13N2O11P2 [cytosol] + DGDP C10H12N5O10P2 [mitochondrion]
- BiGG DNDPt34m (DGDP transport via dTDP antiport): DTDP C10H13N2O11P2 [cytosol] + DGDP C10H12N5O10P2 [mitochondrion] = DGDP C10H12N5O10P2 [cytosol] + DTDP C10H13N2O11P2 [mitochondrion]
- VMH DNDPt23m: dGDP [mitochondrion] + dTDP [cytosol] => dGDP [cytosol] + dTDP [mitochondrion]
- VMH DNDPt34m: dGDP [cytosol] + dTDP [mitochondrion] => dGDP [mitochondrion] + dTDP [cytosol]
